MNXR173280: R02128

Reaction: all-trans-retinal = hn + Iodopsin
Not balanced or not checked.
Compounds:
- all-trans-retinal (MNXM1364167; chebi:17898), C20H28O, charge 0, SMILES CC1=C(/C=C/C(C)=C/C=C/C(C)=C/C=O)C(C)(C)CCC1
- hn (MNXM162292; keggC:C00205)
- Iodopsin (MNXM734357; seedM:cpd03513), C20H28*, charge 0, SMILES [*]=C/C=C(C)/C=C\C=C(C)\C=C\C1=C(C)CCCC1(C)C

The same reaction in each source database:
- ModelSEED rxn15305 (R02128): Retinal = Iodopsin + hn
